Organism: Homo sapiens

Complexes listed under this subunit:
[this subunit] x2 [PDB; PDB:6mev, PDB:3k2o, PDB:6gdy]

Subunit: JMJD6